Organism: Saccharomyces cerevisiae S288C
Source: Saccharomyces Genome Database

Repressed targets (1):
- MIH1 (YMR036C), putative tyrosine protein phosphatase MIH1: co-immunoprecipitation, mitotic cell cycle; Western blot, mitotic cell cycle

Regulator: SWE1
Regulator gene: YJL187C, tyrosine protein kinase SWE1
